Mir199a-1 (MGI:MGI:2676863)
Organism: Mus musculus
Type: Gene Ontology causal activity model

Annotated activities:
- Mir199a-1 acts causally upstream of or within sensory perception of sound [expression pattern: PMID 23646144]
- Mir199a-1 acts causally upstream of or within cellular response to leukemia inhibitory factor [expression pattern: PMID 20439489]
- Mir199a-1 acts causally upstream of or within response to oxygen levels [direct assay: PMID 18723672]
- Mir199a-1 acts causally upstream of or within cellular response to lipopolysaccharide [genetic interaction: PMID 21247879]
- Mir199a-1 acts causally upstream of or within cellular response to amino acid stimulus (occurs in liver) [direct assay: PMID 20548288]
- Mir199a-1 acts causally upstream of or within ossification [direct assay: PMID 25751060]
- Mir199a-1 acts causally upstream of or within cellular response to decreased oxygen levels [expression pattern: PMID 19147652]